Organism: Homo sapiens
Source: PhosphoSitePlus disease-associated sites

Proteins with increased modification (1):
- PTPN6 (protein tyrosine phosphatase non-receptor type 6): Y536-p increased (protects mice against lethal nephritis); PMID 28811476

Disease: nephrosis
